MNXR147938: R02961

Reaction: S-adenosyl-L-homocysteine (MNXM1102167) + DNA 6-methylaminopurine (MNXM731691) = S-adenosyl-L-methionine (MNXM1363767) + DNA adenine (MNXM726875)
Not balanced or not checked.
Compounds:
- S-adenosyl-L-homocysteine (MNXM1102167; chebi:57856), C14H20N6O5S, charge 0, SMILES NC1=NC=NC2=C1N=CN2[C@@H]1O[C@H](CSCC[C@H]([NH3+])C(=O)[O-])[C@@H](O)[C@H]1O
- DNA 6-methylaminopurine (MNXM731691; seedM:cpd12308)
- S-adenosyl-L-methionine (MNXM1363767; chebi:59789), C15H23N6O5S, charge 1, SMILES C[S+](CC[C@H]([NH3+])C(=O)[O-])C[C@H]1O[C@@H](N2C=NC3=C2N=CN=C3N)[C@H](O)[C@@H]1O
- DNA adenine (MNXM726875; seedM:cpd11755)
EC numbers: 2.1.1.72 (site-specific DNA-methyltransferase (adenine-specific))

The same reaction in each source database:
- ModelSEED rxn06285 (R02961): S-Adenosyl-L-methionine + DNA adenine = S-Adenosyl-homocysteine + H+ + DNA 6-methylaminopurine
